B4GALT2 (Homo sapiens): relations recorded in Comparative Toxicogenomics Database
This database curates links between chemicals and genes. Its gene-to-gene pairs are inferred by rule, often only because both genes are linked to the same chemical, so the cited papers may not show a direct effect.

B4GALT2 has its expression controlled by PIK3CA [PMID 20453058].
B4GALT2 is affected by 17beta-estradiol [PMID 31614463]; Aflatoxin B2 alpha [PMID 30157460]; CGP 52608 [PMID 28238834]; Copper [PMID 20971185]; N(alpha)-methyl-L-tryptophan [PMID 31054353]; Resveratrol [PMID 23557933]; S-(1,2-dichlorovinyl)-L-cysteine [PMID 35811015]; acrolein [PMID 32699268]; aflatoxin B1 [PMID 27153756]; all-trans-retinoic acid [PMID 33167477]; alpha-pinene [PMID 32699268]; aristolochic acid A [PMID 33212167]; benzo[a]pyrene [PMID 27901495]; benzo[e]pyrene [PMID 30157460]; cobalt dichloride [PMID 19320972, 19376846]; copper(II) sulfate [PMID 19549813]; cyclosporin A [PMID 33631201]; doxorubicin [PMID 29803840]; entinostat [PMID 27188386]; methapyrilene [PMID 30157460]; ozone [PMID 32699268]; paracetamol [PMID 29067470]; perfluorooctane-1-sulfonic acid [PMID 27153767]; progesterone [PMID 18037150]; urethane [PMID 28818685].
B4GALT2 is affected by valproic acid [PMID 23179753, 25979313, 28001369, 29154799]; volatile organic compound [PMID 32699268].
B4GALT2 is in a complex with RORA.